Pi3K68D, Phosphotidylinositol 3 kinase 68D (Drosophila melanogaster)

Lipid-related gene in the LIPID MAPS Proteome Database (LMP009003). Gene ID 39329. UniProt Q7K3H0, Q95RR5.

Synonyms: 11621; BcDNA:LD15217; CG11621; cpk; Cpk; Dmel\CG11621; dPI3K; dPIK; PI(3)K; Pi3K; PI3K; PI3K 68D; PI3K 68_D; PI3K-68D; PI3K-68D/E; PI3K68D; PI3K_68D; PI[[3]]K
Map Location: 68D4-68D6
Similarity: Contains 1 C2 domain.
Similarity: Contains PI3K/PI4K domain.
Similarity: Contains PIK helical domain.
GO function: 1-phosphatidylinositol-3-kinase activity (IDA); 1-phosphatidylinositol-4-phosphate 3-kinase activity (IDA); ATP binding (IEA); phosphatidylinositol 3-kinase activity (IDA); phosphatidylinositol binding (IEA); phospholipid binding (IDA); Rab GTPase binding (IPI)
GO process: cellular response to DNA damage stimulus (IMP); cortical actin cytoskeleton organization (IMP); phagocytosis (IMP); phosphatidylinositol-3-phosphate biosynthetic process (IDA); phosphatidylinositol-mediated signaling (IEA); phosphatidylinositol phosphorylation (IDA)
GO component: endosome membrane (IDA); phosphatidylinositol 3-kinase complex (IBA); plasma membrane (IBA)
Domains: Armadillo-type fold; C2 domain; Phosphatidylinositol 3-/4-kinase, catalytic domain; Phosphatidylinositol 3-kinase Ras-binding (PI3K RBD) domain; Phosphatidylinositol 3-kinase, C2 domain; Phosphatidylinositol 3/4-kinase, conserved site; Phosphatidylinositol Kinase; Phosphoinositide 3-kinase, accessory (PIK) domain; Phox homologous domain; Protein kinase-like domain; Ubiquitin-related domain